# FMN regulon

Organism: Thermotoga petrophila RKU-1
Source: RegPrecise 3
Regulator type: RNA regulatory element
Size: 5 genes in 1 operons
Method: comparative genomics reconstruction; positions are relative to the first gene's start codon

Regulated operons:
- ribD-ribE-ribBA-ribH-Tpet_1109. Element: GATGTGGAGATTATA... at -61 (score 115.1). Genes: ribD (Tpet_1113): Diaminohydroxyphosphoribosylaminopyrimidine deaminase (EC 3.5.4.26) / 5-amino-6-(5-phosphoribosylamino)uracil reductase (EC 1.1.1.193); ribE (Tpet_1112): Riboflavin synthase alpha chain (EC 2.5.1.9); ribBA (Tpet_1111): 3,4-dihydroxy-2-butanone 4-phosphate synthase / GTP cyclohydrolase II (EC 3.5.4.25); ribH (Tpet_1110): 6,7-dimethyl-8-ribityllumazine synthase (EC 2.5.1.9); Tpet_1109: glycosyl transferase family protein.

Biological process: Riboflavin biosynthesis
Effector: Flavin mononucleotide
Regulator family: RF00050
Regulog: FMN - Thermotogales
